ModelSEED model template for Gram-negative bacteria, version 7. Each reaction is followed by the functional roles that bring it into a model.

NADPH + O2 + H+ + indol => H2O + NADP + Indolin-2-one (rxn05113; gapfilling)
NADPH + O2 + H+ + Indolin-2-one => H2O + NADP + Dioxindole (rxn05130; gapfilling)
NADPH + O2 + H+ + Dioxindole => H2O + NADP + HBOA (rxn05131; gapfilling)
NADPH + O2 + H+ + HBOA => H2O + NADP + DIBOA (rxn05132; gapfilling)
UDP-glucose + DIBOA <=> UDP + DIBOA-glucoside (rxn05135; conditional)
O2 + 2-Oxoglutarate + DIBOA-glucoside => CO2 + Succinate + TRIBOA-glucoside (rxn14081; conditional)

These steps belong to the pathway Benzoxazinoid biosynthesis.